isoimperatorin
Mus musculus, Comparative Toxicogenomics Database, MeSH C055542

Isoimperatorin results in increased expression of protein:
- Cyp3a11, Slc22a1, Slc22a12, Slc22a2, Slc22a5, Slc22a8 (PMID 22173200)

Isoimperatorin results in increased expression of mRNA:
- Abcc4, Slc22a8, Slc2a9 (PMID 22173200)

Isoimperatorin results in decreased expression of mRNA:
- Slc22a12, Slc22a2 (PMID 22173200)

Isoimperatorin results in decreased expression of protein:
- Slc22a6, Slc2a9 (PMID 22173200)
